Text mining of the figure suggests these Homo sapiens genes: GNA11, MAPK1, CLTA, CLTB, MAPK3, MAPK12, MAPK8, MAPK14, CASR, MAPK13, PLCB1, CLTC, PTH, ADH4, MAPK11, PLCB4, TFAP2A, MAPK9, ADH1A, PLCB2, PLCB3, MAPK10

Caption: Role of the CaSR, Gα11 and AP2 complex in the regulation of PTH secretion and renal tubular calcium reabsorption. The binding of calcium (red filled-in circle, Ca) to the extracellular bilobed venus fly trap (VFT) domain of the CaSR (grey) results in Gα11 (yellow)-dependent stimulation of phospholipase C-β (PLCβ) (dark blue) activity, which catalyses the formation of inositol 1,4,5-trisphosphate (IP3) and diacylglycerol (DAG) from phosphatidylinositol 4,5-bisphosphate (PIP2). An accumulation of IP3 mediates the rapid release of calcium into the cytosol from intracellular stores, whereas DAG activates the MAPK cascade. These intracellular signalling events lead to a decrease in PTH secretion from the parathyroid chief cell and reduction in renal tubular calcium reabsorption. CaSR cellsurface expression is regulated by agonist-driven insertional signalling (ADIS) (not shown) () and also by an endocytic complex comprising clathrin, β-arrestin (green) and the AP2 complex (orange), which traffic this GPCR to the endosomal-lysosomal degradation pathway (light blue) or recycle the CaSR back to the cell surface (). Loss- and gain-of-function mutations of the CaSR lead to FHH1 and ADH1, respectively, whereas loss- and gain-of function mutations of the Gα11-subunit are associated with FHH2 and ADH2, respectively. Loss-offunction mutations of the AP2σ-subunit lead to FHH3.
Paper: Disorders of the calcium-sensing receptor and partner proteins: insights into the molecular basis of calcium homeostasis. Fadil M Hannan, et al. J Mol Endocrinol. 2016 Oct;57(3):R127-R142. PMC5064759, Figure 2
Pathway figure: Role of the CaSR, GA11 and AP2 complex in the regulation of PTH secretion and renal tubular calcium reabsorption
